A mathematical model

Compartments: chr; void

Species
- Haspini [chr]: initial (Haspini_ic * (((x_mid - (HasW / 2.0)) < x) && (x < (x_mid + (HasW / 2.0)))))
- Haspina [chr]: initial 0
- Plk1a [chr]: initial (Plk1_ic * Plk1a_frac)
- H3 [chr]: initial ((Histone_ic * ((y < kin_y1) || (y > kin_y2))) + ((Histone_ic * Histone_densadj) * ((y >= kin_y1) && (y <= kin_y2))))
- pH3 [chr]: initial 0
- pKnl1 [chr]: initial 0
- pKnl1_Bub1a [chr]: initial 0
- Bub1a [chr]: initial Bub1_ic
- H2A [chr]: initial ((Histone_ic * Histone_avail * ((y < kin_y1) || (y > kin_y2))) + ((Histone_ic * Histone_densadj) * ((y >= kin_y1) && (y <= kin_y2))))
- pH2A [chr]: initial 0
- Bub1a_his [chr]: initial 0
- Sgo1 [chr]: initial Sgo1_ic
- pH2A_Sgo1 [chr]: initial 0
- CPCi [chr]: initial CPCi_ic
- pH3_CPCi [chr]: initial 0
- pH2A_Sgo1_CPCi [chr]: initial 0
- CPCa [chr]: initial 0
- pH3_CPCa [chr]: initial 0
- pH2A_Sgo1_CPCa [chr]: initial 0
- Plk1i [chr]: initial (Plk1_ic * Plk1i_frac)
- Mps1i [chr]: initial (Mps1_ic * Mps1i_frac)
- pMps1i [chr]: initial 0
- Mps1a [chr]: initial (Mps1_ic * Mps1a_frac)
- pMps1a [chr]: initial 0
- Ndc80 [chr]: initial (Ndc80_availability * Ndc80_ic * (((x >= R_kin_x1) && (x <= R_kin_x2) && (y >= kin_y1) && (y <= kin_y2)) || ((x >= L_kin_x1) && (x <= L_kin_x2) && (y >= kin_y1) && (y <= kin_y2))))
- pNdc80 [chr]: initial 0
- Ndc80_Mps1i [chr]: initial 0
- Ndc80_pMps1i [chr]: initial 0
- pNdc80_Mps1i [chr]: initial 0
- pNdc80_pMps1i [chr]: initial 0
- Ndc80_Mps1a [chr]: initial 0
- Ndc80_pMps1a [chr]: initial 0
- pNdc80_Mps1a [chr]: initial 0
- pNdc80_pMps1a [chr]: initial 0
- Knl1 [chr]: initial (Knl1_ic * (((x >= R_kin_x1) && (x <= R_kin_x2) && (y >= kin_y1) && (y <= kin_y2)) || ((x >= L_kin_x1) && (x <= L_kin_x2) && (y >= kin_y1) && (y <= kin_y2))))
- Sgo1_CPCi [chr]: initial 0
- Sgo1_CPCa [chr]: initial 0
- H3_CPCi [chr]: initial 0
- H3_CPCa [chr]: initial 0
- I [chr]: initial ((Histone_ic * I_arms * ((y <= kin_y1) || (y >= kin_y2))) + ((Histone_ic * I_cent) * ((y >= kin_y1) && (y <= kin_y2))))

Reactions
1. Haspin_activation_Plk1a: Haspini [chr] => Haspina [chr]
   modifier: Plk1a [chr]
   rate = ((Vmax * Haspini) / (Km + Haspini))
   with Km = KmPlk1 uM, Vmax = (kcatPlk1 * Plk1a) uM.s-1
   in chr
2. Haspin_deactivation: Haspina [chr] => Haspini [chr]
   rate = ((Kf * Haspina) - (Kr * Haspini))
   with Kf = kpp s-1, Kr = 0 s-1
   in chr
3. H3_phos_Haspina: H3 [chr] <=> pH3 [chr]
   modifier: Haspina [chr]
   rate = ((Vmax * H3) / (Km + H3))
   with Km = 4.728 uM, Vmax = (kcat * Haspina) uM.s-1, kcat = 0.467 s-1
   in chr
4. pH3_dephos: pH3 [chr] => H3 [chr]
   rate = ((Kf * pH3) - (Kr * H3))
   with Kf = kpp s-1, Kr = 0 s-1
   in chr
5. pKnl1_Bub1a_binding: pKnl1 [chr] + Bub1a [chr] => pKnl1_Bub1a [chr]
   rate = (((Kf * pKnl1) * Bub1a) - (Kr * pKnl1_Bub1a))
   with Kf = kbind s-1.uM-1, Kr = 0 s-1
   in chr
6. H2A_phos_Bub1a_Bub1a:his_pKnl1:Bub1a: H2A [chr] <=> pH2A [chr]
   modifiers: I [chr], Bub1a [chr], Bub1a_his [chr], pKnl1_Bub1a [chr]
   rate = ((Vmax * H2A) / (Km + H2A))
   with Km = (Km_app * (1.0 + (I / ki))) uM, Vmax = (kcat * (Bub1a + Bub1a_his + pKnl1_Bub1a)) uM.s-1, kcat = kcatH2A s-1
   in chr
7. pH2A_dephos: pH2A [chr] => H2A [chr]
   rate = ((Kf * pH2A) - (Kr * H2A))
   with Kf = kpp s-1, Kr = 0 s-1
   in chr
8. pKnl1:Bub1a_unbinding: pKnl1_Bub1a [chr] => pKnl1 [chr] + Bub1a_his [chr]
   rate = ((Kf * pKnl1_Bub1a) - ((Kr * pKnl1) * Bub1a_his))
   with Kf = (kbind * Kd) s-1, Kr = 0 s-1.uM-1, Kd = 34.8 uM
   in chr
9. Bub1a:his_release: Bub1a_his [chr] => Bub1a [chr]
   rate = ((Kf * Bub1a_his) - (Kr * Bub1a))
   with Kf = (kbind * Kd) s-1, Kr = 0 s-1, Kd = 1 uM
   in chr
10. pH2A_Sgo1_binding: pH2A [chr] + Sgo1 [chr] <=> pH2A_Sgo1 [chr]
   rate = (((Kf * pH2A) * Sgo1) - (Kr * pH2A_Sgo1))
   with Kf = kbind s-1.uM-1, Kr = (Kf * KdpH2ASgo1) s-1
   in chr
11. pH3_CPCi_binding: pH3 [chr] + CPCi [chr] <=> pH3_CPCi [chr]
   rate = (((Kf * pH3) * CPCi) - (Kr * pH3_CPCi))
   with Kf = kbind s-1.uM-1, Kr = (Kf * KdpH3) s-1
   in chr
12. pH2A:Sgo1_CPCi_binding_original: pH2A_Sgo1 [chr] + CPCi [chr] <=> pH2A_Sgo1_CPCi [chr]
   rate = (((Kf * pH2A_Sgo1) * CPCi) - (Kr * pH2A_Sgo1_CPCi))
   with Kf = kbind s-1.uM-1, Kr = (Kf * KdSgo1) s-1
   in chr
13. CPC_cis_activation: CPCi [chr] <=> CPCa [chr]
   rate = ((Kf * CPCi) - (Kr * CPCa))
   with Kf = kcisCPC s-1, Kr = kpp s-1
   in chr
14. pH3:CPC_cis_activation: pH3_CPCi [chr] <=> pH3_CPCa [chr]
   rate = ((Kf * pH3_CPCi) - (Kr * pH3_CPCa))
   with Kf = kcisCPC s-1, Kr = kpp s-1
   in chr
15. pH2A:Sgo1:CPC_cis_activation: pH2A_Sgo1_CPCi [chr] <=> pH2A_Sgo1_CPCa [chr]
   rate = ((Kf * pH2A_Sgo1_CPCi) - (Kr * pH2A_Sgo1_CPCa))
   with Kf = kcisCPC s-1, Kr = kpp s-1
   in chr
16. CPC_trans_activation_panCPCa: CPCi [chr] <=> CPCa [chr]
   modifiers: H3_CPCa [chr], pH3_CPCa [chr], pH2A_Sgo1_CPCa [chr], Sgo1_CPCa [chr]
   rate = ((Vmax * CPCi) / (Km + CPCi))
   with Km = KmCPC uM, Vmax = (kcatCPC * (CPCa + H3_CPCa + pH3_CPCa + pH2A_Sgo1_CPCa + Sgo1_CPCa)) uM.s-1
   in chr
17. pH3:CPC_trans_activation_panCPCa: pH3_CPCi [chr] <=> pH3_CPCa [chr]
   modifiers: CPCa [chr], H3_CPCa [chr], pH2A_Sgo1_CPCa [chr], Sgo1_CPCa [chr]
   rate = ((Vmax * pH3_CPCi) / (Km + pH3_CPCi))
   with Km = KmCPC uM, Vmax = (kcatCPC * (CPCa + H3_CPCa + pH3_CPCa + pH2A_Sgo1_CPCa + Sgo1_CPCa)) uM.s-1
   in chr
18. pH2A:Sgo1:CPC_trans_activation_panCPCa: pH2A_Sgo1_CPCi [chr] <=> pH2A_Sgo1_CPCa [chr]
   modifiers: CPCa [chr], H3_CPCa [chr], pH3_CPCa [chr], Sgo1_CPCa [chr]
   rate = ((Vmax * pH2A_Sgo1_CPCi) / (Km + pH2A_Sgo1_CPCi))
   with Km = KmCPC uM, Vmax = (kcatCPC * (CPCa + H3_CPCa + pH3_CPCa + pH2A_Sgo1_CPCa + Sgo1_CPCa)) uM.s-1
   in chr
19. pH3_CPCa_binding: pH3 [chr] + CPCa [chr] <=> pH3_CPCa [chr]
   rate = (((Kf * pH3) * CPCa) - (Kr * pH3_CPCa))
   with Kf = kbind s-1.uM-1, Kr = (Kf * KdpH3) s-1
   in chr
20. pH2A:Sgo1_CPCa_binding_original: CPCa [chr] + pH2A_Sgo1 [chr] <=> pH2A_Sgo1_CPCa [chr]
   rate = (((Kf * CPCa) * pH2A_Sgo1) - (Kr * pH2A_Sgo1_CPCa))
   with Kf = kbind s-1.uM-1, Kr = (Kf * KdSgo1) s-1
   in chr
21. Plk1_activation_panCPCa: Plk1i [chr] <=> Plk1a [chr]
   modifiers: CPCa [chr], H3_CPCa [chr], pH3_CPCa [chr], pH2A_Sgo1_CPCa [chr], Sgo1_CPCa [chr]
   rate = ((Vmax * Plk1i) / (Km + Plk1i))
   with Km = KmCPC uM, Vmax = (kcatCPC * (CPCa + H3_CPCa + pH3_CPCa + pH2A_Sgo1_CPCa + Sgo1_CPCa)) uM.s-1
   in chr
22. Plk1_deactivation: Plk1a [chr] => Plk1i [chr]
   rate = ((Kf * Plk1a) - (Kr * Plk1i))
   with Kf = kpp s-1, Kr = 0 s-1
   in chr
23. Mps1i_phos_panCPCa: Mps1i [chr] <=> pMps1i [chr]
   modifiers: CPCa [chr], H3_CPCa [chr], pH3_CPCa [chr], pH2A_Sgo1_CPCa [chr], Sgo1_CPCa [chr]
   rate = ((Vmax * Mps1i) / (Km + Mps1i))
   with Km = KmCPC uM, Vmax = (kcatCPC * (CPCa + H3_CPCa + pH3_CPCa + pH2A_Sgo1_CPCa + Sgo1_CPCa)) uM.s-1
   in chr
24. pMps1i_dephos: pMps1i [chr] => Mps1i [chr]
   rate = ((Kf * pMps1i) - (Kr * Mps1i))
   with Kf = kpp s-1, Kr = 0 s-1
   in chr
25. Mps1a_phos_panCPCa: Mps1a [chr] <=> pMps1a [chr]
   modifiers: CPCa [chr], H3_CPCa [chr], pH3_CPCa [chr], pH2A_Sgo1_CPCa [chr], Sgo1_CPCa [chr]
   rate = ((Vmax * Mps1a) / (Km + Mps1a))
   with Km = KmCPC uM, Vmax = (kcatCPC * (CPCa + H3_CPCa + pH3_CPCa + pH2A_Sgo1_CPCa + Sgo1_CPCa)) uM.s-1
   in chr
26. pMps1a_dephos: pMps1a [chr] => Mps1a [chr]
   rate = ((Kf * pMps1a) - (Kr * Mps1a))
   with Kf = kpp s-1, Kr = 0 s-1
   in chr
27. Ndc80_phos_panCPCa: Ndc80 [chr] <=> pNdc80 [chr]
   modifiers: CPCa [chr], H3_CPCa [chr], pH3_CPCa [chr], pH2A_Sgo1_CPCa [chr], Sgo1_CPCa [chr]
   rate = ((Vmax * Ndc80) / (Km + Ndc80))
   with Km = KmCPC uM, Vmax = (kcatCPC * (CPCa + H3_CPCa + pH3_CPCa + pH2A_Sgo1_CPCa + Sgo1_CPCa)) uM.s-1
   in chr
28. pNdc80_dephos: pNdc80 [chr] => Ndc80 [chr]
   rate = ((Kf * pNdc80) - (Kr * Ndc80))
   with Kf = kppKT s-1, Kr = 0 s-1
   in chr
29. Ndc80_Mps1i_binding: Ndc80 [chr] + Mps1i [chr] <=> Ndc80_Mps1i [chr]
   rate = (((Kf * Ndc80) * Mps1i) - (Kr * Ndc80_Mps1i))
   with Kf = kbind s-1.uM-1, Kr = (Kf * KdpNdc80Mps1 * phiNdc80) s-1
   in chr
30. Ndc80_pMps1i_binding: Ndc80 [chr] + pMps1i [chr] <=> Ndc80_pMps1i [chr]
   rate = (((Kf * Ndc80) * pMps1i) - (Kr * Ndc80_pMps1i))
   with Kf = kbind s-1.uM-1, Kr = (Kf * KdpNdc80pMps1 * phiNdc80) s-1
   in chr
31. pNdc80_Mps1i_binding: pNdc80 [chr] + Mps1i [chr] <=> pNdc80_Mps1i [chr]
   rate = (((Kf * pNdc80) * Mps1i) - (Kr * pNdc80_Mps1i))
   with Kf = kbind s-1.uM-1, Kr = (Kf * KdpNdc80Mps1) s-1
   in chr
32. pNdc80_pMps1i_binding: pMps1i [chr] + pNdc80 [chr] <=> pNdc80_pMps1i [chr]
   rate = (((Kf * pMps1i) * pNdc80) - (Kr * pNdc80_pMps1i))
   with Kf = kbind s-1.uM-1, Kr = (Kf * KdpNdc80pMps1) s-1
   in chr
33. Ndc80_Mps1a_binding: Ndc80 [chr] + Mps1a [chr] <=> Ndc80_Mps1a [chr]
   rate = (((Kf * Ndc80) * Mps1a) - (Kr * Ndc80_Mps1a))
   with Kf = kbind s-1.uM-1, Kr = (Kf * KdpNdc80Mps1 * phiNdc80) s-1
   in chr
34. Ndc80_pMps1a_binding: Ndc80 [chr] + pMps1a [chr] <=> Ndc80_pMps1a [chr]
   rate = (((Kf * Ndc80) * pMps1a) - (Kr * Ndc80_pMps1a))
   with Kf = kbind s-1.uM-1, Kr = (Kf * KdpNdc80pMps1 * phiNdc80) s-1
   in chr
35. pNdc80_Mps1a_binding: pNdc80 [chr] + Mps1a [chr] <=> pNdc80_Mps1a [chr]
   rate = (((Kf * pNdc80) * Mps1a) - (Kr * pNdc80_Mps1a))
   with Kf = kbind s-1.uM-1, Kr = (Kf * KdpNdc80Mps1) s-1
   in chr
36. pNdc80_pMps1a_binding: pNdc80 [chr] + pMps1a [chr] <=> pNdc80_pMps1a [chr]
   rate = (((Kf * pNdc80) * pMps1a) - (Kr * pNdc80_pMps1a))
   with Kf = kbind s-1.uM-1, Kr = (Kf * KdpNdc80pMps1) s-1
   in chr
37. Ndc80:Mps1_cis_activation: Ndc80_Mps1i [chr] <=> Ndc80_Mps1a [chr]
   rate = ((Kf * Ndc80_Mps1i) - (Kr * Ndc80_Mps1a))
   with Kf = kcisMps1 s-1, Kr = kppKT s-1
   in chr
38. pNdc80:Mps1_cis_activation: pNdc80_Mps1i [chr] <=> pNdc80_Mps1a [chr]
   rate = ((Kf * pNdc80_Mps1i) - (Kr * pNdc80_Mps1a))
   with Kf = kcisMps1 s-1, Kr = kppKT s-1
   in chr
39. Ndc80:pMps1_cis_activation: pNdc80_pMps1i [chr] <=> pNdc80_pMps1a [chr]
   rate = ((Kf * pNdc80_pMps1i) - (Kr * pNdc80_pMps1a))
   with Kf = kcisMps1 s-1, Kr = kppKT s-1
   in chr
40. pNdc80:pMps1_cis_activation: pNdc80_pMps1i [chr] <=> pNdc80_pMps1a [chr]
   rate = ((Kf * pNdc80_pMps1i) - (Kr * pNdc80_pMps1a))
   with Kf = kcisMps1 s-1, Kr = kppKT s-1
   in chr
41. Ndc80:Mps1_trans_activation: Ndc80_Mps1i [chr] <=> Ndc80_Mps1a [chr]
   modifiers: Mps1a [chr], pMps1a [chr], Ndc80_pMps1a [chr], pNdc80_Mps1a [chr], pNdc80_pMps1a [chr]
   rate = ((Vmax * Ndc80_Mps1i) / (Km + Ndc80_Mps1i))
   with Km = KmMps1 uM, Vmax = (kcatMps1 * (Mps1a + pMps1a + Ndc80_Mps1a + Ndc80_pMps1a + pNdc80_Mps1a + pNdc80_pMps1a)) uM.s-1
   in chr
42. pNdc80:Mps1_trans_activation: pNdc80_Mps1i [chr] <=> pNdc80_Mps1a [chr]
   modifiers: Mps1a [chr], pMps1a [chr], Ndc80_Mps1a [chr], Ndc80_pMps1a [chr], pNdc80_pMps1a [chr]
   rate = ((Vmax * pNdc80_Mps1i) / (Km + pNdc80_Mps1i))
   with Km = KmMps1 uM, Vmax = (kcatMps1 * (Mps1a + pMps1a + Ndc80_Mps1a + Ndc80_pMps1a + pNdc80_Mps1a + pNdc80_pMps1a)) uM.s-1
   in chr
43. Ndc80:pMps1_trans_activation: Ndc80_pMps1i [chr] <=> Ndc80_pMps1a [chr]
   modifiers: Mps1a [chr], pMps1a [chr], Ndc80_Mps1a [chr], pNdc80_Mps1a [chr], pNdc80_pMps1a [chr]
   rate = ((Vmax * Ndc80_pMps1i) / (Km + Ndc80_pMps1i))
   with Km = KmMps1 uM, Vmax = (kcatMps1 * (Mps1a + pMps1a + Ndc80_Mps1a + Ndc80_pMps1a + pNdc80_Mps1a + pNdc80_pMps1a)) uM.s-1
   in chr
44. pNdc80:pMps1_trans_activation: pNdc80_pMps1i [chr] <=> pNdc80_pMps1a [chr]
   modifiers: Mps1a [chr], pMps1a [chr], Ndc80_Mps1a [chr], Ndc80_pMps1a [chr], pNdc80_Mps1a [chr]
   rate = ((Vmax * pNdc80_pMps1i) / (Km + pNdc80_pMps1i))
   with Km = KmMps1 uM, Vmax = (kcatMps1 * (Mps1a + pMps1a + Ndc80_Mps1a + Ndc80_pMps1a + pNdc80_Mps1a + pNdc80_pMps1a)) uM.s-1
   in chr
45. Knl1_phos_panMps1a: Knl1 [chr] <=> pKnl1 [chr]
   modifiers: Mps1a [chr], pMps1a [chr], Ndc80_Mps1a [chr], Ndc80_pMps1a [chr], pNdc80_Mps1a [chr], pNdc80_pMps1a [chr]
   rate = ((Vmax * Knl1) / (Km + Knl1))
   with Km = KmMps1 uM, Vmax = (kcatMps1 * (Mps1a + pMps1a + Ndc80_Mps1a + Ndc80_pMps1a + pNdc80_Mps1a + pNdc80_pMps1a)) uM.s-1
   in chr
46.  Knl1_dephosp: pKnl1 [chr] => Knl1 [chr]
   rate = ((Kf * pKnl1) - (Kr * Knl1))
   with Kf = kppKT s-1, Kr = 0 s-1
   in chr
47. Mps1a_input: (nothing) => Mps1a [chr]
   rate = ((kpp * (Mps1_ic * Mps1a_frac)) * input)
   in chr
48. Plk1a_input: (nothing) => Plk1a [chr]
   rate = ((kpp * (Plk1_ic * Plk1a_frac)) * input)
   in chr
49. Mps1i_cis_activation: Mps1i [chr] <=> Mps1a [chr]
   rate = ((Kf * Mps1i) - (Kr * Mps1a))
   with Kf = kcisMps1 s-1, Kr = kpp s-1
   in chr
50. pMps1_cis_activation: pMps1i [chr] <=> pMps1a [chr]
   rate = ((Kf * pMps1i) - (Kr * pMps1a))
   with Kf = kcisMps1 s-1, Kr = kpp s-1
   in chr
51. Mps1i_output: Mps1i [chr] => (nothing)
   rate = ((kpp * (Mps1_ic * Mps1a_frac)) * output)
   in chr
52. Plk1i_output: Plk1i [chr] => (nothing)
   rate = ((kpp * (Plk1_ic * Plk1a_frac)) * output)
   in chr
53. Mps1i_phos_Plk1a: Mps1i [chr] <=> pMps1i [chr]
   modifier: Plk1a [chr]
   rate = ((Vmax * Mps1i) / (Km + Mps1i))
   with Km = KmPlk1 uM, Vmax = (kcatPlk1 * Plk1a) uM.s-1
   in chr
54. Mps1a_phos_Plk1a: Mps1a [chr] <=> pMps1a [chr]
   modifier: Plk1a [chr]
   rate = ((Vmax * Mps1a) / (Km + Mps1a))
   with Km = KmPlk1 uM, Vmax = (kcatPlk1 * Plk1a) uM.s-1
   in chr
55. Mps1i_trans_activation: Mps1i [chr] <=> Mps1a [chr]
   modifiers: pMps1a [chr], Ndc80_Mps1a [chr], Ndc80_pMps1a [chr], pNdc80_Mps1a [chr], pNdc80_pMps1a [chr]
   rate = ((Vmax * Mps1i) / (Km + Mps1i))
   with Km = KmMps1 uM, Vmax = (kcatMps1 * (Mps1a + pMps1a + Ndc80_Mps1a + Ndc80_pMps1a + pNdc80_Mps1a + pNdc80_pMps1a)) uM.s-1
   in chr
56. pMps1i_trans_activation: pMps1i [chr] <=> pMps1a [chr]
   modifiers: Mps1a [chr], Ndc80_Mps1a [chr], Ndc80_pMps1a [chr], pNdc80_Mps1a [chr], pNdc80_pMps1a [chr]
   rate = ((Vmax * pMps1i) / (Km + pMps1i))
   with Km = KmMps1 uM, Vmax = (kcatMps1 * (Mps1a + pMps1a + Ndc80_Mps1a + Ndc80_pMps1a + pNdc80_Mps1a + pNdc80_pMps1a)) uM.s-1
   in chr
57. Knl1_phos_Plk1a: Knl1 [chr] <=> pKnl1 [chr]
   modifier: Plk1a [chr]
   rate = ((Vmax * Knl1) / (Km + Knl1))
   with Km = KmPlk1 uM, Vmax = (kcatPlk1 * Plk1a) uM.s-1
   in chr
58. Haspin_activation_panCPCa: Haspini [chr] <=> Haspina [chr]
   modifiers: CPCa [chr], H3_CPCa [chr], pH3_CPCa [chr], pH2A_Sgo1_CPCa [chr], Sgo1_CPCa [chr]
   rate = ((Vmax * Haspini) / (Km + Haspini))
   with Km = KmCPC uM, Vmax = (kcatCPC * (CPCa + H3_CPCa + pH3_CPCa + pH2A_Sgo1_CPCa + Sgo1_CPCa)) uM.s-1
   in chr
59. Sgo1_CPCi_binding: Sgo1 [chr] + CPCi [chr] <=> Sgo1_CPCi [chr]
   rate = (((Kf * Sgo1) * CPCi) - (Kr * Sgo1_CPCi))
   with Kf = kbind s-1.uM-1, Kr = (Kf * KdSgo1) s-1
   in chr
60. pH2A_Sgo1:CPCi_binding: Sgo1_CPCi [chr] + pH2A [chr] <=> pH2A_Sgo1_CPCi [chr]
   rate = (((Kf * Sgo1_CPCi) * pH2A) - (Kr * pH2A_Sgo1_CPCi))
   with Kf = kbind s-1.uM-1, Kr = (Kf * KdpH2ASgo1) s-1
   in chr
61. Sgo1_CPCa_binding: Sgo1 [chr] + CPCa [chr] <=> Sgo1_CPCa [chr]
   rate = (((Kf * Sgo1) * CPCa) - (Kr * Sgo1_CPCa))
   with Kf = kbind s-1.uM-1, Kr = (Kf * KdSgo1) s-1
   in chr
62. pH2A_Sgo1:CPCa_binding: pH2A [chr] + Sgo1_CPCa [chr] <=> pH2A_Sgo1_CPCa [chr]
   rate = (((Kf * pH2A) * Sgo1_CPCa) - (Kr * pH2A_Sgo1_CPCa))
   with Kf = kbind s-1.uM-1, Kr = (Kf * KdpH2ASgo1) s-1
   in chr
63. Sgo1:CPC_cis_activation: Sgo1_CPCi [chr] <=> Sgo1_CPCa [chr]
   rate = ((Kf * Sgo1_CPCi) - (Kr * Sgo1_CPCa))
   with Kf = kcisCPC s-1, Kr = kpp s-1
   in chr
64. Sgo1:CPC_trans_activation_panCPCa: Sgo1_CPCi [chr] <=> Sgo1_CPCa [chr]
   modifiers: CPCa [chr], H3_CPCa [chr], pH3_CPCa [chr], pH2A_Sgo1_CPCa [chr]
   rate = ((Vmax * Sgo1_CPCi) / (Km + Sgo1_CPCi))
   with Km = KmCPC uM, Vmax = (kcatCPC * (CPCa + H3_CPCa + pH3_CPCa + pH2A_Sgo1_CPCa + Sgo1_CPCa)) uM.s-1
   in chr
65. H3_CPCi_binding: H3 [chr] + CPCi [chr] <=> H3_CPCi [chr]
   rate = (((Kf * H3) * CPCi) - (Kr * H3_CPCi))
   with Kf = kbind s-1.uM-1, Kr = (Kf * KdH3) s-1
   in chr
66. H3:CPC_cis_activation: H3_CPCi [chr] <=> H3_CPCa [chr]
   rate = ((Kf * H3_CPCi) - (Kr * H3_CPCa))
   with Kf = kcisCPC s-1, Kr = kpp s-1
   in chr
67. H3:CPC_trans_activation_panCPCa: H3_CPCi [chr] <=> H3_CPCa [chr]
   modifiers: CPCa [chr], pH3_CPCa [chr], pH2A_Sgo1_CPCa [chr], Sgo1_CPCa [chr]
   rate = ((Vmax * H3_CPCi) / (Km + H3_CPCi))
   with Km = KmCPC uM, Vmax = (kcatCPC * (CPCa + H3_CPCa + pH3_CPCa + pH2A_Sgo1_CPCa + Sgo1_CPCa)) uM.s-1
   in chr
68. H3_CPCa_binding: H3 [chr] + CPCa [chr] <=> H3_CPCa [chr]
   rate = (((Kf * H3) * CPCa) - (Kr * H3_CPCa))
   with Kf = kbind s-1.uM-1, Kr = (Kf * KdH3) s-1
   in chr

Parameters
kpp = 0.1 s-1; Haspini_ic = 10.405 uM; Dimmob = 0 um2.s-1; Dcyt = 10 um2.s-1; Plk1_ic = 18.4032 uM; vol_ratio = (cell_vol / (chr_number * chrH * chrW * vcell_depth)); Plk1a_frac = 0.1; kcatCPC = 1.04 s-1; KmCPC = 8.39 uM; kin_y1 = ((chrH * 0.5) - (kinH * 0.5)) um; chrH = 3.2 um; chrW = 1.6 um
kinH = 0.3 um; kinW = 0.075 um; Histone_ic = 340 uM; kin_y2 = ((chrH * 0.5) + (kinH * 0.5)) um; L_kin_x2 = (x_mid - (KK_disSim / 2.0)) um; x_mid = (chrW / 2.0) um; KK_disRef = 0.6 um; R_kin_x1 = (x_mid + (KK_disSim / 2.0)) um; L_kin_x1 = (x_mid - (KK_disSim / 2.0) - kinW) um; R_kin_x2 = (x_mid + (KK_disSim / 2.0) + kinW) um; Histone_densadj = (KK_disRef / KK_disSim); Dslow = (Dapp * alpha * ((t + t_step) ^ (alpha - 1.0))) um2.s-1
HasW = 0.2 um; HasH = 3.2 um; KK_disSim = 1.2 um; kbind = 0.2 uM-1.s-1; kppKT = 0.1 s-1; MELT = 12; Knl1_ic = 234.983 uM; Sgo1_ic = 6.714 uM; KdpH3 = 0.1028 uM; CPCi_ic = 4.52 uM; kcisCPC = 7.29e-06 s-1; Plk1i_frac = (1.0 - Plk1a_frac)
Mps1_ic = 2.103 uM; Ndc80_ic = 469.965 uM; KdpNdc80Mps1 = 8.7 uM; phiNdc80 = 10; KdpNdc80pMps1 = 0.2 uM; kcisMps1 = 5e-05 s-1; kcatMps1 = 1.5833 s-1; KmMps1 = 54 uM; Mps1a_frac = 0.1; Mps1i_frac = (1.0 - Mps1a_frac); KdSgo1 = 0.0528 uM; input = 1
output = 1; cell_vol = 5479 um3; chr_number = 46; vcell_depth = 1 um; kcatPlk1 = 12 s-1; KmPlk1 = 79 uM; Bub1_ic = 4.597 uM; KdpH2ASgo1 = 0.1028 uM; Ndc80_availability = 0.1; KdH3 = 0.295 uM; t_step = 10 s; alpha = 0.5
Dapp = 0.001; Km_app = 10.4 uM; ki = (((Km_app * kbind) - kcatH2A) / kbind) s-1; kcatH2A = 1.71 s-1; I_arms = 0.5; I_cent = 0; Histone_avail = 0.5

This is 09_16_25 CPC_metacentric_tensed_model (Virtual Cell model, repository smgroves/VCell_Analysis).



cloned from '09_16_25 CPC_metacentric_tensed_model' owned by user aca9pw
cloned from '06_21_25 CPC_metacentric_relaxed_model' owned by user 234.rosee
cloned from '02_24_25 CPC_metacentric_relaxed_model' owned by user aca9pw
cloned from '10_16_23_CPC_relaxed_RefModel_128x64' owned by user smgroves
cloned from '08_21_23_CPC_relaxed_RefModel_Mps1_phos_Plk1a transactiv' owned by user aca9pw
cloned from 'sam_07_31_23_CPC_model_relaxed_IX_hdiffusion_LineGeometry_.01um' owned by user sampresman
cloned from '07_31_23_CPC_model_relaxed_IX_hdiffusion_LineGeometry_.02um_dslow' owned by user aca9pw
cloned from 'sam_07_17_23_CPC_model_relaxed_IX_hdiffusion_LineGeometry_.02um' owned by user sampresman
cloned from '06_14_23_CPC_model_relaxed_IX_kpps' owned by user aca9pw